UACA: innate immunity interactions
Curated in InnateDB. Organism: Homo sapiens.

RNF2 interacts with UACA (physical association). anti bait coimmunoprecipitation, epithelial cell, prostate gland, PMID 24457600; affinity chromatography technology, PMID 24457600